U6 snRNP (U6 snRNP [nucleoplasm])
Signalling relations curated in SPIKE. Organism: Homo sapiens.
Generated from Reactome U6_snRNP__nucleoplasm_1

Complex with members: PRPF4, snRNP Sm core complex, SNU13, LSM2
Member of: Spliceosomal active C complex with lariat containi (complex)